# Povetacicept (USAN/INN)
KEGG drug D12803

[Properties]
  Formula: C2756H4250N754O860S28
  Exact mass: 62564.4188
  Mol weight: 62603.65
  Type: Peptide
  Sequence: SLSCRKEQGE YYDHLLRDCI SCASICGQHP KQCADFCENK LRSGSGGGGS EPKSSDKTHT CPPCPAPEAE GAPSVFLFPP KPKDTLMISR TPEVTCVVVD VSHEDPEVKF NWYVDGVEVH NAKTKPREEQ YNSTYRVVSV LTVLHQDWLN GKEYKCKVSN KALPAPIEKT ISKAKGQPRE PQVYTLPPSR DELTKNQVSL TCLVKGFYPS DIAVEWESNG QPENNYKTTP PVLDSDGSFF LYSKLTVDKS RWQQGNVFSC SVMHEALHNH YTQKSLSLSP G (Disulfide bridge: 4-19, 22-33, 26-37, 61-61', 64-64', 96-156, 202-260, 4'-19', 22'-33', 26'-37', 96'-156', 202'-260')

[Efficacy]
  Anti-inflammatory

[Targets]
  TNFRSF13B (CD267, TACI)

[Pathways of the targets]
  Cytokine-cytokine receptor interaction (hsa04060)
  Intestinal immune network for IgA production (hsa04672)

[Classification]
  Target-based classification of drugs > Cytokines and receptors > Cytokine receptors > Tumor necrosis factor receptors > TNFRSF13B (CD267, TACI)

[Comment]
  Treatment of inflammatory conditions where b cell activating factor (BAFF) and/or a proliferation inducting ligand (APRIL) may be implicated

[Cross-references]
  CAS: 2490217-42-8
  PubChem: 497621216
